A compound

Properties:
Formula: C7H7NO3
Exact mass: 153.0426
Mol weight: 153.14

Reactions:
4-Nitrobenzoate + 2 NADPH + 2 H+ <=> this compound + 2 NADP+ + H2O (R13557, EC 1.7.1.-)
this compound + H2O <=> 3,4-Dihydroxybenzoate + Ammonia (R13558, EC 4.3.3.-)

Pathways:
Aminobenzoate degradation (map00627)
Microbial metabolism in diverse environments (map01120)

Name of this compound: 4-Hydroxylaminobenzoate
KEGG compound C23074
Also called: 4-(Hydroxyamino)benzoic acid

Cross-references:
CAS: 13252-71-6
PubChem: 518038663
